Organism: Homo sapiens
EC: 2.1.1.319
Location: Cytoplasm
General function: Involved in protein methyltransferase activity
Specific function: Methylates (mono and asymmetric dimethylation) the guanidino nitrogens of arginyl residues in some proteins
Domains: PrmA (PF06325)

Associated metabolites
1-Methylhistidine (PMID 1446680); L-Histidine; Se-Adenosylselenohomocysteine; Se-Adenosylselenomethionine; 5-Hydroxyindoleacetaldehyde; 5-Methoxytryptamine; Serotonin; Hordenine; N-Methyltyramine; Chloride ion; 2-Hydroxyestradiol; 2-Methoxyestradiol

Pathways
Histidine metabolism (SMP00044); Histidinemia (SMP00191)

Gene Ontology
Component: intracellular part; intracellular; cell part; cytoplasm
Function: cation binding; ion binding; metal ion binding; binding; catalytic activity; transition metal ion binding; zinc ion binding; transferase activity; transferase activity, transferring one-carbon groups; methyltransferase activity; protein methyltransferase activity
Process: post-translational protein modification; metabolic process; protein modification process; macromolecule modification; protein amino acid methylation; macromolecule metabolic process; protein amino acid alkylation

References
PMID 15489334, PMID 18669648, PMID 19690332, PMID 19369195, PMID 19413330, PMID 9642256

Protein: Protein arginine N-methyltransferase 3 (gene PRMT3, UniProt O60678, HMDBP00474, locus 11p15.1); also called Heterogeneous nuclear ribonucleoprotein methyltransferase-like protein 3